MNXR182495: RXNQT-4264.c

Reaction: UDP + H(+) + 1-18:2-2-18:2-digalactosyldiacylglycerol = UDP-alpha-D-galactose + 1,2-di-(9Z,12Z-octadecadienoyl)-3-beta-D-galactosyl-sn-glycerol
Mass and charge balanced.
Compounds:
- UDP (MNXM1102128; chebi:58223), C9H11N2O12P2, charge -3, SMILES O=C1C=CN([C@@H]2O[C@H](COP(=O)([O-])OP(=O)([O-])[O-])[C@@H](O)[C@H]2O)C(=O)N1
- H(+) (MNXM1; mnx:PROTON), H, charge 1, SMILES [H+]
- 1-18:2-2-18:2-digalactosyldiacylglycerol (MNXM9563; metacycM:CPD-8082), C51H88O15, charge 0, SMILES CCCCC/C=C\C/C=C\CCCCCCCC(=O)OC[C@H](CO[C@@H]1O[C@H](CO[C@@H]2O[C@H](CO)[C@H](O)[C@H](O)[C@H]2O)[C@H](O)[C@H](O)[C@H]1O)OC(=O)CCCCCCC/C=C\C/C=C\CCCCC
- UDP-alpha-D-galactose (MNXM1104754; chebi:66914), C15H22N2O17P2, charge -2, SMILES O=C1C=CN([C@@H]2O[C@H](COP(=O)([O-])OP(=O)([O-])O[C@H]3O[C@H](CO)[C@H](O)[C@H](O)[C@H]3O)[C@@H](O)[C@H]2O)C(=O)N1
- 1,2-di-(9Z,12Z-octadecadienoyl)-3-beta-D-galactosyl-sn-glycerol (MNXM62077; chebi:90506), C45H78O10, charge 0, SMILES CCCCC/C=C\C/C=C\CCCCCCCC(=O)OC[C@H](CO[C@@H]1O[C@H](CO)[C@H](O)[C@H](O)[C@H]1O)OC(=O)CCCCCCC/C=C\C/C=C\CCCCC

The same reaction in each source database:
- ModelSEED rxn37848 (RXNQT-4264.c): UDP-galactose + 1,2-(9Z,12Z-octadecadienoyl)-3-O-beta-D-galactosyl-sn-glycerol = UDP + 1,2-(9Z,12Z-octadecadienoyl)-3-O-[alpha-D-galactosyl-(1->6)-O-beta-D-galactosyl]-sn-glycerol
